mybpc2b (ZFIN:ZDB-GENE-050320-80)
Organism: Danio rerio
Type: Gene Ontology causal activity model

Annotated activities:
- mybpc2b acts causally upstream of or within muscle tissue development [mutant phenotype: PMID 27022191]